ACTRT3 (Homo sapiens): relations recorded in Comparative Toxicogenomics Database
Pathway Commons computed the links between genes from records about chemicals. Many just mean that two genes share a chemical or a treatment in the cited papers.

ACTRT3 has its state changed by AQP7 [PMID 11972053, 32406909]; AQP9 [PMID 11972053, 19341753, 32406909]; AS3MT [PMID 28537708, 32406909]; CTSL [PMID 23968587, 32406909]; GSTO1 [PMID 16930657, 32406909]; PNP [PMID 12928150, 19248796, 32406909]; SLCO1B1 [PMID 16479312, 32406909].
ACTRT3 is affected by 5-aza-2'-deoxycytidine [PMID 21095227]; CGP 52608 [PMID 28238834]; S-(1,2-dichlorovinyl)-L-cysteine [PMID 35811015]; arsenite(3-) [PMID 32406909]; benzo[a]pyrene [PMID 27901495]; cadmium atom [PMID 35301059]; cannabidiol [PMID 33244087]; cisplatin [PMID 27392435]; genistein [PMID 26865667]; methylmercury chloride [PMID 28001369]; methylparaben [PMID 31745603]; naphthoquinone [PMID 23811387]; paracetamol [PMID 21420995, 26690555]; sunitinib [PMID 31533062]; valproic acid [PMID 25979313, 29154799, 35594946].
ACTRT3 is in a complex with G3BP1; RORA.